EC 1.11.1.14: lignin peroxidase (BRENDA) (part 2 of 4)

Miki, Y.; Morales, M.; Ruiz-Duenas, F.J.; Martinez, M.J.; Wariishi, H.; Martinez, A.T. Escherichia coli expression and in vitro activation of a unique ligninolytic peroxidase that has a catalytic tyrosine residue (2009), Protein Expr. Purif., 68, 208-214.
Organisms: Trametopsis cervina
Protein: tclip (Q60FD2)
Natural substrates and products: veratryl alcohol + H2O2 -> ?
Substrates and products: 1,4-dimethoxybenzene + H2O2 -> ?; ferrocytochrome c + H2O2 -> ?; reduced 2,2'-azino-bis-(3-ethylbenzthiazole-6-sulfonic acid) + H2O2 -> oxidized 2,2'-azino-bis-(3-ethylbenzthiazole-6-sulfonic acid) + H2O
KM: 2.79 mM for veratryl alcohol (recombinant enzyme without veratryl alcohol-H2O2 pretreatment, in 20 mM sodium succinate buffer (pH 3.0)); 3.24 mM for veratryl alcohol (recombinant enzyme with veratryl alcohol-H2O2 pretreatment, in 20 mM sodium succinate buffer (pH 3.0))
kcat: 16.3 s-1 for veratryl alcohol (recombinant enzyme without veratryl alcohol-H2O2 pretreatment, in 20 mM sodium succinate buffer (pH 3.0)); 17.7 s-1 for veratryl alcohol (recombinant enzyme with veratryl alcohol-H2O2 pretreatment, in 20 mM sodium succinate buffer (pH 3.0))
pH stability: 3-7 (the recombiannt enzyme is stable from pH 3.5 to neutral pH, but unstable over pH 7.0 and below pH 3.0)
Thermal stability: 30-60 °C (the recombinant enzyme is fully stable up to 30°C but unstable at 37°C, and is completely inactivated after 30 min at 60°C)
Cloning: expressed in Escherichia coli BL21(DE3)pLysS cells, recombinant LiP protein accumulates in inclusion bodies as an inactive form
Purification: Resource Q column chromatography, gel filtration
Renaturation: the optimal refolding solution contains of 0.4 M urea, 5 mM CaCl2, 0.0005 mM hemin, and 0.6 mM oxidized glutathione in Tris-HCl buffer, at pH 9.5
Names used: lignin peroxidase; LIP

Kalmi?, E.; Ya?a, I.; Kalyoncu, F.; Pazarba?i, B.; Koçyi?it, A. Ligninolytic enzyme activities in mycelium of some wild and commercial mushrooms (2008), Afr. J. Biotechnol., 7, 4314-4320.
Organisms: Lentinus sajor-caju, Pleurotus citrinopileatus, Pleurotus eryngii, Pleurotus ostreatus
Substrates and products: veratryl alcohol + H2O2 -> 3,4-dimethoxybenzaldehyde + H2O [Pleurotus ostreatus, Lentinus sajor-caju, Pleurotus citrinopileatus]
Application: biotechnology (Pleurotus ostreatus is a good candidate for scale-up ligninolytic enzyme production) [Pleurotus ostreatus, Pleurotus eryngii]

Cohen, S.; Belinky, P.A.; Hadar, Y.; Dosoretz, C.G. Characterization of catechol derivative removal by lignin peroxidase in aqueous mixture (2009), Biores. Technol., 100, 2247-2253.
Organisms: Phanerodontia chrysosporium
Protein: Burds BKM-F-1767 (ATCC 24725)
Substrates and products: 4,5-dichlorocatechol + H2O2 -> ? (50 mM sodium tartrate buffer, pH 3.5 at 25°C, hydrogen peroxide concentration is 1 mM, addition of gelatin to the reaction mixtures protected lignin peroxidase from precipitation; product: formation of water-insoluble oxidation products); 4-chlorocatechol + H2O2 -> ? (50 mM sodium tartrate buffer, pH 3.5 at 25°C, hydrogen peroxide concentration is 1 mM, addition of gelatin to the reaction mixtures protected lignin peroxidase from precipitation; product: formation of water-insoluble oxidation products); 4-methylcatechol + H2O2 -> ? (50 mM sodium tartrate buffer, pH 3.5 at 25°C, hydrogen peroxide concentration is 3 mM, addition of gelatin to the reaction mixtures protected lignin peroxidase from precipitation; product: formation of water-insoluble oxidation products); catechol + H2O2 -> ? (50 mM sodium tartrate buffer, pH 3.5 at 25°C, hydrogen peroxide concentration is 2 mM, addition of gelatin to the reaction mixtures protected lignin peroxidase from precipitation; product: formation of water-insoluble oxidation products); the removal mechanism of catechol derivatives seems to be different for each catecholic substrate in terms of substrate consumption and transformation, and of enzyme activity; veratryl alcohol + H2O2 -> ?
Application: environmental protection (removal of four catechols (1,2-dihydroxybenzene), 4-chlorocatechol (4-CC), 4,5-dichlorocatechol (4,5-DCC) and 4-methylcatechol (4-MC) typical pollutants in wastewater derived from oil and paper industries)
Names used: lignin peroxidase; LIP

Qiu, H.; Li, Y.; Ji, G.; Zhou, G.; Huang, X.; Qu, Y.; Gao, P. Immobilization of lignin peroxidase on nanoporous gold: enzymatic properties and in situ release of H2O2 by co-immobilized glucose oxidase (2009), Biores. Technol., 100, 3837-3842.
Organisms: Phanerodontia chrysosporium
Protein: F.F. Lombard ME446 (ATCC 34541)
Substrates and products: fuchsine + H2O2 -> ?; pyrogallol red + H2O2 -> ?; rhodamine B + H2O2 -> ?; veratryl alcohol + H2O2 + H+ -> veratraldehyde + H2O
Activators (+): in order to obtain a high and sustainable activity of lignin peroxidase, H2O2 is supplied through a co-immobilized glucose oxidase (GOD)-catalyzed oxidation reaction
Inhibitors (-): H2O2 (the inhibitory concentration of H2O2 might be different for different dyes)
Specific activity: 4.0 U/ml veratryl alcohol activity, pH 3.5, 30°C
Localisation: extracellular
pH optimum: 3.5 (similar pH activity profile for the immobilizied and the free enzyme)
Temperature optimum: 40 °C (immobilized lignin peroxidase, 10°C higher than that of free lignin peroxidase)
Thermal stability: 45 °C (after 2 h incubation at 45°C, 55% of the initial activity of the immobilized lignin peroxidase (on nanoporous gold) is still retained while the free lignin peroxidase is completely deactivated, pH 3.5 citrate buffer)
Storage: at 4°C the activity of the immobilized lignin peroxidase decreases slowly. After 1 month, about 95% activity is still retained, free lignin peroxidase loses about 30% of its initial activity, indicating that the storage stability of lignin peroxidase considerably increases after the immobilization on nanoporous gold
Application: environmental protection (a high and sustainable lignin peroxidase activity is achieved via in situ release of H2O2 by a co-immobilized glucose oxidase. The present co-immobilization system is demonstrated to be very effective for lignin peroxidase mediated dye decolourization)
Names used: lignin peroxidase; LIP

Sugiura, T.; Yamagishi, K.; Kimura, T.; Nishida, T.; Kawagishi, H.; Hirai, H. Cloning and homologous expression of novel lignin peroxidase genes in the white-rot fungus Phanerochaete sordida YK-624 (2009), Biosci. Biotechnol. Biochem., 73, 1793-1798.
Organisms: Phanerochaete sordida
Protein: PsYK624_114620 (B6ZKF4) (YK-624, ATCC 90872)
Substrates and products: veratryl alcohol + H2O2 + H+ -> veratraldehyde + H2O
KM: 0.0271 mM for veratryl alcohol (20 microM H2O2)
Localisation: extracellular
Source tissue: culture fluid
Cloning: homologous overexpression in Phanerochaete sordida YK-624 uracil auxotrophic mutant UV-64
Purification: ultrafiltration, anion-exchange and size exclusion chromatography
Names used: lignin peroxidase; LIP

Sharma, J.; Yadav, R.; Singh, N.; Yadav, K. Secretion and characterisation of ligninperoxidases by some new indigenous lignolytic fungi (2008), Biosci. Biotechnol. Res. Asia, 5, 673-678.
Organisms: Agaricus campestris, Agaricus campestris MTCC 972, Lentinus sajor-caju, Lentinus sajor-caju MTCC 141, Phanerodontia chrysosporium, Phanerodontia chrysosporium MTCC 787, Pleurotus ostreatus, Pleurotus ostreatus MTCC 1803, Pleurotus sapidus, Pleurotus sapidus MTCC 1807, Polyporous velutinus, Polyporous velutinus MTCC 1813, Trametes elegans, Trametes elegans MTCC 1812, Trametes hirsuta, Trametes hirsuta MTCC 136, Trametes versicolor, Trametes versicolor MTCC 138, Tropicoporus linteus, Tropicoporus linteus MTCC 1175, Volvariella volvacea, Volvariella volvacea MTCC 957
Substrates and products: veratryl alcohol + H2O2 -> 3,4-dimethoxybenzaldehyde + H2O [Trametes versicolor, Pleurotus ostreatus, Phanerodontia chrysosporium, Trametes hirsuta, Agaricus campestris, Lentinus sajor-caju, Volvariella volvacea, Tropicoporus linteus, Polyporous velutinus, Trametes elegans, Pleurotus sapidus, Lentinus sajor-caju MTCC 141, Trametes hirsuta MTCC 136, Pleurotus ostreatus MTCC 1803, Trametes versicolor MTCC 138, Pleurotus sapidus MTCC 1807, Volvariella volvacea MTCC 957, Polyporous velutinus MTCC 1813, Trametes elegans MTCC 1812, Agaricus campestris MTCC 972, Tropicoporus linteus MTCC 1175, Phanerodontia chrysosporium MTCC 787]
KM: 0.057 mM for veratryl alcohol [Pleurotus ostreatus]; 0.059 mM for veratryl alcohol [Tropicoporus linteus]; 0.06 mM for H2O2 [Trametes hirsuta, Pleurotus sapidus]; 0.06 mM for veratryl alcohol [Polyporous velutinus]; 0.061 mM for veratryl alcohol [Trametes versicolor, Trametes elegans]; 0.062 mM for veratryl alcohol [Pleurotus sapidus]; 0.063 mM for veratryl alcohol [Phanerodontia chrysosporium]; 0.065 mM for H2O2 [Tropicoporus linteus]; 0.065 mM for veratryl alcohol [Trametes hirsuta]; 0.066 mM for veratryl alcohol [Volvariella volvacea]; 0.07 mM for H2O2 [Volvariella volvacea]; 0.071 mM for veratryl alcohol [Agaricus campestris]; 0.074 mM for veratryl alcohol [Lentinus sajor-caju]; 0.075 mM for H2O2 [Trametes versicolor, Pleurotus ostreatus, Lentinus sajor-caju]; 0.08 mM for H2O2 [Polyporous velutinus, Trametes elegans]; 0.09 mM for H2O2 [Phanerodontia chrysosporium, Agaricus campestris]
pH optimum: 2.4 [Trametes versicolor, Trametes hirsuta]; 2.5 [Pleurotus ostreatus, Lentinus sajor-caju, Tropicoporus linteus, Polyporous velutinus]; 2.6 [Phanerodontia chrysosporium, Volvariella volvacea, Trametes elegans, Pleurotus sapidus]; 2.8 [Agaricus campestris]
Temperature optimum: 24 °C [Tropicoporus linteus]; 25 °C [Trametes versicolor, Pleurotus ostreatus, Phanerodontia chrysosporium, Trametes hirsuta, Agaricus campestris, Lentinus sajor-caju, Volvariella volvacea, Trametes elegans, Pleurotus sapidus]; 26 °C [Polyporous velutinus]
Names used: lignin peroxidase [Trametes versicolor, Pleurotus ostreatus, Phanerodontia chrysosporium, Trametes hirsuta, Agaricus campestris, Lentinus sajor-caju, Volvariella volvacea, Tropicoporus linteus, Polyporous velutinus, Trametes elegans, Pleurotus sapidus]

Gomare, S.; Jadhav, J.; Govindwar, S. Degradation of sulfonated azo dyes by the purified lignin peroxidase from Brevibacillus laterosporus MTCC 2298 (2008), Biotechnol. Bioprocess Eng., 13, 136-143.
Organisms: Brevibacillus laterosporus
Protein: MTCC 2298
Substrates and products: Sulfonated azo dyes such as Methyl orange and Blue-2B are degraded by the purified lignin peroxidase. Degradation of the dyes is confirmed by HPLC, GC-MS, and FTIR spectroscopy. The mainly elected products of Methyl orange are 4-substituted hexanoic acid (m/z = 207), 4-cyclohexenone lactone cation (m/z = 191), and 4-isopropanal-2, 5-cyclohexa-dienone (m/z = 149) and for Blue-2B are 4-(2-hexenoic acid)-2, 5-cyclohexa-diene-one (m/z = 207) and dehydro-acetic acid derivative (m/z = 223), proposed pathway of degradation; n-propanol + H2O2 -> propionaldehyde + H2O
KM: 1.6 mM for n-Propanol (27°C, pH 1.0)
Molecular weight: 205000 Da (SDS-PAGE)
pH optimum: 1
pH range: 1-5
Temperature optimum: 40 °C
Temperature range: 10-90 °C (lignin peroxidase is active in a broad range of temperature where higher temperature of about 90°C affects not the enzymatic configuration (thermal denaturation))
Purification: ion exchange chromatography, 4°C
Application: environmental protection (lignin peroxidase has a applicable potential for the degradation of sulfonated azo dyes)
Names used: lignin peroxidase

Gomes, E.; Aguiar, A.; Carvalho, C.; Bonfá, M.; Da Silva, R.; Boscolo, M. Ligninases production by basidiomycetes strains on lignocellulosic agricultural residues and their application in the decolorization of synthetic dyes (2009), Braz. J. Microbiol., 40, 31-39.
Organisms: Coriolopsis byrsina, Coriolopsis byrsina SXS 16, Lentinus sp., Lentinus sp. SXS48, Phellinus rimosus, Phellinus rimosus SXS 47, Trametes sanguinea, Trametes sanguinea SXS 43, Lentinus strigellus, Lentinus strigellus SXS355
Protein: strain SXS 355 [Lentinus strigellus, Lentinus strigellus SXS355]
Substrates and products: veratryl alcohol + H2O2 -> 3,4-dimethoxybenzaldehyde + H2O [Trametes sanguinea, Lentinus sp., Coriolopsis byrsina, Phellinus rimosus, Lentinus strigellus, Phellinus rimosus SXS 47, Lentinus strigellus SXS355, Lentinus sp. SXS48, Trametes sanguinea SXS 43, Coriolopsis byrsina SXS 16]
Source tissue: culture supernatant [Trametes sanguinea, Lentinus sp., Coriolopsis byrsina, Phellinus rimosus, Lentinus strigellus]
pH optimum: 3.5 (40°C) [Lentinus sp., Lentinus strigellus]; 4-4.5 [Trametes sanguinea]; 4.5-5 [Coriolopsis byrsina]; 5-6 [Phellinus rimosus]
pH range: 3-11 (25°C) [Trametes sanguinea, Lentinus sp., Coriolopsis byrsina, Phellinus rimosus, Lentinus strigellus]
Temperature optimum: 30 °C [Phellinus rimosus]; 40 °C [Trametes sanguinea, Lentinus sp., Coriolopsis byrsina, Lentinus strigellus]
Temperature range: 10-90 °C [Trametes sanguinea, Lentinus sp., Coriolopsis byrsina, Phellinus rimosus, Lentinus strigellus]
pH stability: 4.5-6 (pH range preserving 70-100% of initial activity, 25°C, 24 h) [Trametes sanguinea]; 4.5-5.5 (pH range preserving 70-100% of initial activity, 25°C, 24 h) [Lentinus strigellus]; 5-6 (pH range preserving 70-100% of initial activity, 25°C, 24 h) [Lentinus sp.]; 5.5-7 (pH range preserving 70-100% of initial activity, 25°C, 24 h) [Coriolopsis byrsina]; 6-7 (pH range preserving 70-100% of initial activity, 25°C, 24 h) [Phellinus rimosus]
Thermal stability: 10-40 °C (temperature range preserving 70-100% of initial activity, pH 5.0, 1 h) [Trametes sanguinea, Lentinus sp., Lentinus strigellus]; 10-70 °C (temperature range preserving 70-100% of initial activity, pH 5.0, 1 h) [Coriolopsis byrsina, Phellinus rimosus]
Application: environmental protection (the enzyme is able to decolorize synthetic dyes) [Trametes sanguinea, Lentinus sp., Coriolopsis byrsina, Phellinus rimosus, Lentinus strigellus]
Names used: lignin peroxidase [Trametes sanguinea, Lentinus sp., Coriolopsis byrsina, Phellinus rimosus, Lentinus strigellus]

Yadav, M.; Yadav, P.; Yadav, K. Purification and characterization of lignin peroxidase from Loweporus lividus MTCC-1178 (2009), Eng. Life Sci., 9, 124-129.
Organisms: Loweporus lividus
Substrates and products: veratryl alcohol + H2O2 -> 3,4-dimethoxybenzaldehyde + H2O
KM: 0.058 mM for veratryl alcohol (0.4 mM H2O2, 50 mM sodium tartrate buffer pH 2.5, 25°C); 0.083 mM for H2O2 (2 mM veratryl alcohol, 50 mM sodium tartrate buffer pH 2.5, 25°C)
kcat: 2.5 s-1 for veratryl alcohol (0.4 mM H2O2, 50 mM sodium tartrate buffer pH 2.5, 25°C)
Specific activity: the purified enzyme does not show any manganese peroxidase activity and hence it is not a versatile peroxidase; 3.68 µmol/min/mg (after DEAE-cellulose chromatogrphy)
Localisation: extracellular
Source tissue: culture filtrate
Molecular weight: 40000 Da (SDS-PAGE)
pH optimum: 2.6 (50mM disodium tartrate/tartaric acid)
pH range: 1.8-3
Temperature optimum: 24 °C
Temperature range: 15-30 °C
Storage: the concentrated enzyme can be stored without lost of activity for 2 months at 4°C in the refrigerator
Purification: to homogeneity using Amicon concentration and DEAE cellulose chromatography
Names used: lignin peroxidase

Lan, J.; Zhang, Y.; Huang, X.; Hu, M.; Liu, W.; Li, Y.; Qu, Y.; Gao, P. Improvement of the catalytic performance of lignin peroxidase in reversed micelles (2008), J. Chem. Technol. Biotechnol., 83, 64-70.
Organisms: Phanerodontia chrysosporium, Phanerodontia chrysosporium F. F. Lombard / ME-446 / ATCC 43541
Substrates and products: decolourization of two waterless-soluble aromatic dyes (pyrogallol red and bromopyrogallol red) using lignin peroxidase coupled with glucose oxidase in the medium demonstrates that a higher decolourization percentage is obtained if H2O2 is supplied enzymatically [Phanerodontia chrysosporium, Phanerodontia chrysosporium F. F. Lombard / ME-446 / ATCC 43541]; veratryl alcohol + H2O2 -> 3,4-dimethoxybenzaldehyde + H2O [Phanerodontia chrysosporium, Phanerodontia chrysosporium F. F. Lombard / ME-446 / ATCC 43541]
Inhibitors (-): H2O2 (based on the characteristics of reversed micelles (the water content is under control), the glucose oxidase-catalyzed oxidation of glucose (as an H2O2 source) is used to couple to the lignin peroxidase-catalyzed oxidation of substrates to control the level of H2O2in the mixed reversed micellar medium) [Phanerodontia chrysosporium]; sodium bis (2-ethylhexyl)-sulfosuccinate (a mixed reversed micelle formed by anionic surfactant sodium bis (2-ethylhexyl)-sulfosuccinate and non-ionic surfactant polyoxyethylene lauryl ether (Brij30) is used to increase the catalytic activity) [Phanerodontia chrysosporium]
Specific activity: the activity of lignin peroxidase in the AOT/Brij30 mixed reversed micelles is much higher than that in a single sodium bis (2-ethylhexyl)-sulfosuccinate reversed micelle due to modification of the charge density of the interfacial membrane [Phanerodontia chrysosporium]
pH optimum: 4.8 (in the AOT/Brij30 mixed reversed micelles. The optimum pH occurres at ca. 4.8, which is higher than that in a single AOT reversed micelle) [Phanerodontia chrysosporium]
pH range: 4-6 [Phanerodontia chrysosporium]
Names used: lignin peroxidase [Phanerodontia chrysosporium]

Jadhav, U.; Dawkar, V.; Telke, A.; Govindwar, S. Decolorization of direct blue GLL with enhanced lignin peroxidase enzyme production in Comamonas sp UVS (2009), J. Chem. Technol. Biotechnol., 84, 126-132.
Organisms: Comamonas sp., Comamonas sp. UVS
Substrates and products: Direct Blue GLL dye + H2O2 <=> ? [Comamonas sp., Comamonas sp. UVS]; Comamonas sp UVS decolorizes Direct Blue GLL dye (50 mg/l) within 13 h at static condition in yeast extract broth. It can degrade up to 300 mg/l of dye within 55 h. The maximum rate (Vmax) of decolorization is 12.41 mg dye/gcell h with the Michaelis constant (KM) value as 6.20 mg/l. The biodegradation is monitored by UV-Vis, GC-MS and HPLC, no decolorization is found under shaking conditions [Comamonas sp., Comamonas sp. UVS]; n-propanol + H2O2 -> propanaldehyde + H2O [Comamonas sp., Comamonas sp. UVS]; veratryl alcohol + H2O2 -> 3,4-dimethoxybenzaldehyde + H2O [Comamonas sp., Comamonas sp. UVS]
KM: 6.2 mM for Direct Blue GLL dye [Comamonas sp.]
Specific activity: 0.191 µmol/min/mg (veratryl alcohol, yeast extract broth culture medium) [Comamonas sp.]; 0.307 µmol/min/mg (n-propanol, yeast extract broth culture medium) [Comamonas sp.]
Source tissue: cell-free extract [Comamonas sp.]
Application: degradation (degradation of different recalcitrant compounds, removal of toxic dyes) [Comamonas sp.]
Names used: lignin peroxidase [Comamonas sp.]; LIP [Comamonas sp.]

Ruiz-Duenas, F.J.; Morales, M.; Garcia, E.; Miki, Y.; Martinez, M.J.; Martinez, A.T. Substrate oxidation sites in versatile peroxidase and other basidiomycete peroxidases (2009), J. Exp. Bot., 60, 441-452.
Organisms: Phanerodontia chrysosporium
Protein: GLG2 (P49012)
Substrates and products: lignin peroxidase is not able to oxidize phenolic compounds efficiently because of inactivation in the absence of veratryl alcohol or related substrates; Reactive Black 5 + H2O2 -> ? (lignin peroxidase can only oxidize Reactive Black 5 in the presence of redox mediators such as veratryl alcohol); veratryl alcohol + H2O2 + H+ -> veratraldehyde + H2O
Names used: lignin peroxidase; LIP

Alam, M.Z.; Mansor, M.F.; Jalal, K.C. Optimization of lignin peroxidase production and stability by Phanerochaete chrysosporium using sewage-treatment-plant sludge as substrate in a stirred-tank bioreactor (2009), J. Ind. Microbiol. Biotechnol., 36, 757-764.
Organisms: Phanerodontia chrysosporium
Substrates and products: veratryl alcohol + H2O2 -> ?
Specific activity: the maximum activity of lignin peroxidase is 744 U/l after 5 days of fermentation using sewage treatment plant (STP) sludge as the major substrate
Localisation: extracellular
Source tissue: culture fluid
pH optimum: 5
pH range: 3-11
Temperature optimum: 55 °C
Temperature range: 25-75 °C (pH 5, 100% lignin peroxidase activity is retained at 55°C after incubation. The lignin peroxidase activity drops more than 75% at temperatures below 35°C and loses about 66% of its activity at a temperature of 75°C)
pH stability: 3-11 (the lignin peroxidase activity is stable at pH 5, lower at a low pH of 3 and is high below pH 7, more than 70% of activity is lost at pH 7-11)
Thermal stability: 25-75 °C (pH 5, 100% lignin peroxidase activity is retained at 55°C after incubation. The lignin peroxidase activity drops more than 75% at temperatures below 35°C and loses about 66% of its activity at a temperature of 75°C)
Stability: The results for the tests of the stability of lignin peroxidase show that the activity is more than 80% of the maximum for the first 12 h of incubation at an optimum pH of 5 and temperature of 55°C.
Application: environmental protection (lignin peroxidase enzyme production using sewage treatment plant sludge as a major substrate seems to be a promising and encouraging alternative for better sludge management. This is a new environmental biotechnological approach for the biodegradation of sludge, which, in addition to producing lignin peroxidase, would reduce treatment and production costs through the use of an environmentally friendly process)
Names used: lignin peroxidase; ligninase

Yadav, M.; Singh, S.; Yadav, K. Purification and characterization of Lignin peroxidase from Pleurotus sajor caju MTCC-141 (2009), J. Wood Chem. Technol., 29, 59-73.
Organisms: Lentinus sajor-caju, Lentinus sajor-caju MTCC-141
Protein: MTCC-141 [Lentinus sajor-caju, Lentinus sajor-caju MTCC-141]
Substrates and products: n-propanol + H2O2 -> propanal + H2O [Lentinus sajor-caju, Lentinus sajor-caju MTCC-141]; veratryl alcohol + H2O2 -> 3,4-dimethoxybenzaldehyde + H2O [Lentinus sajor-caju, Lentinus sajor-caju MTCC-141]
Inhibitors (-): NaN3 [Lentinus sajor-caju]
Ki: 4 mM for NaN3 (incompetitive) [Lentinus sajor-caju]
KM: 0.057 mM for veratryl alcohol [Lentinus sajor-caju]; 0.08 mM for H2O2 [Lentinus sajor-caju]; 0.5 mM for n-Propanol [Lentinus sajor-caju]
Localisation: extracellular [Lentinus sajor-caju]
Source tissue: culture filtrate [Lentinus sajor-caju]
Molecular weight: 40000 Da [Lentinus sajor-caju]
pH optimum: 3 [Lentinus sajor-caju]
Temperature optimum: 30 °C [Lentinus sajor-caju]
Names used: lignin peroxidase [Lentinus sajor-caju]

Nascimento, H.; Silva Jr., J. Purification of lignin peroxidase isoforms from Streptomyces viridosporus T7A by hydrophobic based chromatographies (2008), World J. Microbiol. Biotechnol., 24, 1973-1975.
Organisms: Streptomyces viridosporus, Streptomyces viridosporus T7A / ATCC 39115
Substrates and products: 2,4-dichlorophenol + H2O2 -> (not stated) [Streptomyces viridosporus, Streptomyces viridosporus T7A / ATCC 39115]
Localisation: extracellular [Streptomyces viridosporus]
Source tissue: culture supernatant [Streptomyces viridosporus]
Molecular weight: 17910 molecular ion [M-H]+, mass spectrometry [Streptomyces viridosporus]
Purification: 10 kDa ultrafiltration, 3 M ammonium sulphate precipitation, hydrophobic interaction chromatography, reversed phase chromatography [Streptomyces viridosporus]
Names used: ALiP-P3 [Streptomyces viridosporus]; lignin peroxidase [Streptomyces viridosporus]

Wang, P.; Hu, X.; Cook, S.; Begonia, M.; Lee, K.; Hwang, H. Effect of culture conditions on the production of ligninolytic enzymes by white rot fungi Phanerochaete chrysosporium (ATCC 20696) and separation of its lignin peroxidase (2008), World J. Microbiol. Biotechnol., 24, 2205-2212.
Organisms: Phanerodontia chrysosporium, Phanerodontia chrysosporium ATCC 20696
Protein: (ATCC 20696) [Phanerodontia chrysosporium, Phanerodontia chrysosporium ATCC 20696]
Substrates and products: veratryl alcohol + H2O2 -> 3,4-dimethoxybenzaldehyde + H2O (optimum culture conditions) [Phanerodontia chrysosporium, Phanerodontia chrysosporium ATCC 20696]
Metals and ions: Mn2+ (Mn2+ enhances the production of lignin peroxidase) [Phanerodontia chrysosporium]
Specific activity: 15.9 µmol/min/mg (pH 3.0 tartrate buffer, 30°C) [Phanerodontia chrysosporium]; 20.3 µmol/min/mg (pH 3.0 tartrate buffer, 30°C) [Phanerodontia chrysosporium]
Source tissue: culture supernatant [Phanerodontia chrysosporium]
Molecular weight: 38000 Da (SDS-PAGE) [Phanerodontia chrysosporium]; 40000 Da (SDS-PAGE) [Phanerodontia chrysosporium]
Organic solvents: Acetone (acetone largely denatures lignin peroxidase) [Phanerodontia chrysosporium]
Purification: salt precipitation with 60% (NH4)2SO4, desalting column, Q FF ion exchange column and Sepharyl S-300 HR gel filtration [Phanerodontia chrysosporium]
Names used: lignin peroxidase [Phanerodontia chrysosporium]; Lip1 [Phanerodontia chrysosporium]; LIP2 [Phanerodontia chrysosporium]

Lee, K.; Pi, K.; Lee, K. Synthesis of veratraldehyde from veratryl alcohol by lignin peroxidase with in situ electrogeneration of hydrogen peroxide in an electrochemical reactor (2009), World J. Microbiol. Biotechnol., 25, 1691-1694.
Organisms: Phanerodontia chrysosporium, Phanerodontia chrysosporium ATCC 24725
Protein: strain ATCC 24725 [Phanerodontia chrysosporium]
Substrates and products: veratryl alcohol + H2O2 + H+ -> veratraldehyde + H2O [Phanerodontia chrysosporium, Phanerodontia chrysosporium ATCC 24725]; veratryl alcohol + H2O2 + H+ -> veratraldehyde + H2O (synthesis of veratraldehyde from veratryl alcohol by Phanerochaete chrysosporium lignin peroxidase with in situ electrogeneration of hydrogen peroxide in an electroenzymatic reactor) [Phanerodontia chrysosporium, Phanerodontia chrysosporium ATCC 24725]
pH optimum: 3 [Phanerodontia chrysosporium]
pH range: 2.5-5 [Phanerodontia chrysosporium]
Application: degradation (the electroenzymatic method using in situ-generated hydrogen peroxide is effective for oxidation of veratryl alcohol by lignin peroxidase. The method may be easily applied to biodegradation systems) [Phanerodontia chrysosporium]
Names used: lignin peroxidase [Phanerodontia chrysosporium]; LIP [Phanerodontia chrysosporium]

Yadav, M.; Yadav, P.; Yadav, K.D. Purification, characterization, and coal depolymerizing activity of lignin peroxidase from Gloeophyllum sepiarium MTCC-1170 (2009), Biochemistry, 74, 1125-1131.
Organisms: Gloeophyllum sepiarium, Gloeophyllum sepiarium MTCC-1170
Natural substrates and products: 1-(3,4-diethoxyphenyl)-1,3-dihydroxy-2-(4-methoxyphenyl)-propane + O2 + H2O2 -> ? [Gloeophyllum sepiarium, Gloeophyllum sepiarium MTCC-1170]
Substrates and products: humic acid + H2O2 -> ? [Gloeophyllum sepiarium, Gloeophyllum sepiarium MTCC-1170]; veratryl alcohol + H2O2 -> 3,4-dimethoxybenzaldehyde + H2O [Gloeophyllum sepiarium, Gloeophyllum sepiarium MTCC-1170]
Cofactors: heme [Gloeophyllum sepiarium]
Inhibitors (-): 2,2'-bipyridyl (complete inhibition at 10 mM) [Gloeophyllum sepiarium]; EDTA (complete inhibition at 8 mM) [Gloeophyllum sepiarium]; ethylenediamine (complete inhibition at 10 mM) [Gloeophyllum sepiarium]; NaCl (complete inhibition at 300 mM) [Gloeophyllum sepiarium]; NaN3 (complete inhibition at 10 mM) [Gloeophyllum sepiarium]; tetramethylethylenediamine (complete inhibition at 8 mM) [Gloeophyllum sepiarium]
KM: 0.054 mM for veratryl alcohol (in 50 mM sodium tartrate buffer, at pH 2.5, 25°C) [Gloeophyllum sepiarium]; 0.076 mM for H2O2 (in 50 mM sodium tartrate buffer, at pH 2.5, 25°C) [Gloeophyllum sepiarium]
Specific activity: 4.5 µmol/min/mg (enzyme crude filtrate, pH 2.5, 25°C) [Gloeophyllum sepiarium]; 27.9 µmol/min/mg (enzyme after 6.2fold purification, pH 2.5, 25°C) [Gloeophyllum sepiarium]
Function: physiological function (LiP shows lignin degrading and coal depolymerization activity) [Gloeophyllum sepiarium]
Molecular weight: 42000 Da (SDS-PAGE) [Gloeophyllum sepiarium]
pH optimum: 2.5 [Gloeophyllum sepiarium]
pH range: 2-3 [Gloeophyllum sepiarium]
Temperature optimum: 25 °C [Gloeophyllum sepiarium]
Temperature range: 20-30 °C [Gloeophyllum sepiarium]
Purification: DEAE-cellulose column chromatography [Gloeophyllum sepiarium]
Names used: LIP [Gloeophyllum sepiarium]

Brueck, T.B.; Brueck, D.W. Oxidative metabolism of the anti-cancer agent mitoxantrone by horseradish, lacto-and lignin peroxidase (2011), Biochimie, 93, 217-226.
Organisms: Phanerodontia chrysosporium
Substrates and products: mitoxantrone + H2O2 -> hexahydronaphtho-[2,3-f]-quinoxaline-7,12-dione + H2O (low efficiency)
Names used: LIP

Jing, D. Improving the simultaneous production of laccase and lignin peroxidase from Streptomyces lavendulae by medium optimization (2010), Biores. Technol., 101, 7592-7597.
Organisms: Streptomyces lavendulae
Substrates and products: veratryl alcohol + H2O2 + H+ -> veratraldehyde + H2O
Expression: the C/N ratio of the optimized medium for LiP production composed of asparagines 9.967 g/l, urea 16.247 g/l, fructose 13.953 g/l, malt extract 12.58 g/l, and (NH4)2SO4 13.92 g/l is 1.433 (up-regulated)
Names used: ligninase; LIP

Zanirun, Z.; Abd-Aziz, S.; Ling, F.; Hassan, M. Optimisation of lignin peroxidase production using locally isolated Pycnoporus sp. through factorial design (2009), Biotechnology, 8, 296-305.
Organisms: Pycnoporus sp. (in: Fungi)
Substrates and products: veratryl alcohol + H2O2 + H+ -> veratraldehyde + H2O
Source tissue: mycelium
pH optimum: 3.6
Temperature optimum: 37 °C
Temperature range: 30-40 °C (highest LiP activity is detected at 37°C, followed by 30°C, and no activity is obeserved at 40°C)
Names used: LIP

Wen, X.; Jia, Y.; Li, J. Degradation of tetracycline and oxytetracycline by crude lignin peroxidase prepared from Phanerochaete chrysosporium--a white rot fungus (2009), Chemosphere, 75, 1003-1007.
Organisms: Phanerodontia chrysosporium, Phanerodontia chrysosporium BKM-F-1767
Substrates and products: oxytetracycline + H2O2 -> ? (LiP shows strong degrading ability) [Phanerodontia chrysosporium, Phanerodontia chrysosporium BKM-F-1767]; tetracycline + H2O2 -> ? (LiP shows strong degrading ability) [Phanerodontia chrysosporium, Phanerodontia chrysosporium BKM-F-1767]; veratryl alcohol + H2O2 -> 3,4-dimethoxybenzaldehyde + H2O [Phanerodontia chrysosporium, Phanerodontia chrysosporium BKM-F-1767]
Activators (+): H2O2 (degradation of tetracycline and oxytetracycline is not detected without the addition of H2O2, but enhances greatly with the addition of 0.1 mM H2O2) [Phanerodontia chrysosporium]; veratryl alcohol (without veratryl alcohol in the reaction system, there are only 18% of tetracycline removal and 14% of oxytetracycline removal. The degradation percentage reaches its maximum with veratryl alcohol concentration larger than 2.0 mM for tetracycline and 1.5 mM for oxytetracycline) [Phanerodontia chrysosporium]
pH optimum: 4.2 (optimum pH for tetracycline and oxytetracycline degradation) [Phanerodontia chrysosporium]
pH range: 2.8-5.4 (pH range for tetracycline and oxytetracycline degradation, no removal is observed when pH was below 2.8 or above 5.4. The degradation percentage is comparatively stable and high when pH is between 3.6 and 4.2 for tetracycline and oxytetracycline) [Phanerodontia chrysosporium]
Temperature optimum: 37 °C (optimum temperature for tetracycline and oxytetracycline degradation) [Phanerodontia chrysosporium]
Temperature range: 20-40 °C (at 30°C, tetracycline is nearly totally removed and this degradation percentage keeps unchanged until 37°C, whereas the degradation of oxytetracycline reaches about 90% at 30°C and increases with temperature until it is 37°C. At 20°C, the degradation of tetracycline reaches about 78%, the value for oxytetracycline is 83%. When temperature exceeds 37°C, the degradation of both tetracycline and oxytetracycline decreases) [Phanerodontia chrysosporium]
Names used: LIP [Phanerodontia chrysosporium]

Miki, Y.; Ichinose, H.; Wariishi, H. Molecular characterization of lignin peroxidase from the white-rot basidiomycete Trametes cervina: a novel fungal peroxidase (2010), FEMS Microbiol. Lett., 304, 39-46.
Organisms: Trametopsis cervina, Trametopsis cervina WD550
Protein: tclip (Q60FD2) [Trametopsis cervina, Trametopsis cervina WD550]
Source tissue: mycelium [Trametopsis cervina]
Cloning: expressed in Escherichia coli BL21(DE3)pLysS cells [Trametopsis cervina]
Names used: LIP [Trametopsis cervina]